A compound

## Properties
Formula: C17H26O15R2(C3H7O5P)n

## Reactions
Glycerophosphoglycoglycerolipid <=> this compound (R10863)

## Pathways
Glycerolipid metabolism (map00561)
Metabolic pathways (map01100)
Staphylococcus aureus infection (map05150)

The compound described above: Lipoteichoic acid
KEGG compound C20898
Also called: (sn-Gro-1-P)n->6Glc-beta1->6Glc-beta1->3acyl2Gro

## Comment
Generic compound in reaction hierarchy
The hydroxy groups of Gro-1-P subunits may be D-alanylated or glycosylated.

## Cross-references
PubChem: 254741361
